Ortholog: serine protease inhibitor Kazal-type 8
KEGG ortholog K23604
Symbol: SPINK8

[Functional classification]
KEGG Orthology (KO) > Brite Hierarchies > Protein families: metabolism > Peptidases and inhibitors
Peptidases and inhibitors > Peptidase inhibitors > Family I1: Kazal family

[Genes in model organisms]
Homo sapiens (human): SPINK8
Mus musculus (house mouse): Spink8
Rattus norvegicus (rat): Spink8

[Cross-references]
GO: 0004867

[References]
Jalkanen J et al. Novel epididymal protease inhibitors with Kazal or WAP family domain. Biochem Biophys Res Commun 349:245-54 (2006) doi:10.1016/j.bbrc.2006.08.023
